# Straboviridae long-tail fiber protein Gp37
KEGG ortholog K26778
Symbol: gp37

[Pathways]
Virion - Bacteriophages T4 and T7 (map03259)

[Functional classification]
KEGG Orthology (KO) > Brite Hierarchies > Viral protein families > Viral proteins
Viral proteins > dsDNA viruses (phages) > Escherichia phage

[References]
Oliver DB and Crowther RA. DNA sequence of the tail fibre genes 36 and 37 of bacteriophage T4. J Mol Biol 153:545-68 (1981) PMID:7338921
Cerritelli ME et al. Stoichiometry and domainal organization of the long tail-fiber of bacteriophage T4: a hinged viral adhesin. J Mol Biol 260:767-80 (1996) PMID:8709154
